Intercepting the complement amplification loop through podocyte MC5R signaling ameliorates membranous nephropathy
Intercepting the complement amplification loop through podocyte MC5R signaling ameliorates membranous nephropathy. Jing Liu, et al. Mol Ther. 2025 Oct 01;33(10). PMC12636283, F8

Schematic diagram illustrates the proposed working model for the anti-complement and podocyte-protective effect of MC5R melanocortinergic signaling in THSD7A-associated MNIn THSD7A-associated MN, binding of circulating anti-THSD7A antibodies to THSD7A expressed on glomerular podocytes triggers complement pathways, where the complement amplification loop propagates the signal to sustain a robust complement response. Fixation of the terminal complement membrane attack complex C5b-9 on the podocyte plasma membrane induces sublytic injury to podocytes and impairs the glomerular filtration barrier, leading to glomerular damage and massive proteinuria. MC5R is expressed on podocytes and can be activated by various melanocortins, including pan-MCR agonists such as ACTH and NDP-MSH, as well as the selective MC5R agonist PG-901. MC5R signaling activates PPARγ, which in turn suppresses the upregulated expression of CFB and CFD—key mediators of the complement amplification loop—in injured podocytes, resulting in an anti-complement effect that protects against podocyte injury in MN. This beneficial effect could be abolished by the PPARγ antagonist GW9662. In MC5R KO mice, the anti-complement activity of melanocortins is blunted but can be partially restored by podocyte-specific MC5R reconstitution or by the PPARγ agonist rosiglitazone (RSG)

Automatic matches of the figure's words to Homo sapiens gene names (unchecked): MC5R, THSD7A, CFB, CFD, C3, CFH
Automatic matches of the figure's words to Mus musculus gene names (unchecked): Mc5r, Thsd7a, Cfb, Cm, mn, Cfd, C3, Cfh
